# formiminotetrahydrofolate cyclodeaminase
KEGG ortholog K01746
EC: 4.3.1.4

Reactions catalysed
* 5-Formiminotetrahydrofolate + H+ <=> 5,10-Methenyltetrahydrofolate + Ammonia (R02302)

Pathways
* One carbon pool by folate (map00670)
* Metabolic pathways (map01100)

Functional classification
* Enzymes > 4. Lyases > 4.3  Carbon-nitrogen lyases > 4.3.1  Ammonia-lyases > 4.3.1.4  formimidoyltetrahydrofolate cyclodeaminase

Cross-references
* COG: COG3404
* GO: 0030412

References
* Xu Q et al. Crystal structure of a formiminotetrahydrofolate cyclodeaminase (TM1560) from Thermotoga maritima at 2.80 A resolution reveals a new fold. Proteins 58:976-81 (2005) doi:10.1002/prot.20364
